# LRRTM4
Organism: Homo sapiens
Protein name: Leucine-rich repeat transmembrane neuronal protein 4

Receptors in cell-cell communication lists:
PTPRS (Receptor-type tyrosine-protein phosphatase S): listed by CellPhoneDB v5, ConnectomeDB2025, OmniPath ligrecextra; Signaling by Leucine-Rich Repeat Transmembrane Neuronal Protein; ligand-receptor; inferred from the human pair; PMID 29100073, 34966732, 25624497
NRXN1 (Neurexin-1): listed by CellPhoneDB v5, ConnectomeDB2025; Signaling by Leucine-Rich Repeat Transmembrane Neuronal Protein; ligand-receptor; inferred from the human pair; PMID 29100073, 23911103
GPC1 (Glypican-1): listed by ConnectomeDB2025; inferred from the human pair; PMID 23911103
GPC3 (Glypican-3): listed by ConnectomeDB2025; inferred from the human pair; PMID 23911103
GPC4 (Glypican-4): listed by ConnectomeDB2025; inferred from the human pair; PMID 23911103
GPC5 (Glypican-5): listed by ConnectomeDB2025; inferred from the human pair; PMID 23911103
GPC6 (Glypican-6): listed by ConnectomeDB2025; inferred from the human pair; PMID 23911103
NRXN2 (Neurexin-2): listed by CellPhoneDB v5; Signaling by Leucine-Rich Repeat Transmembrane Neuronal Protein; ligand-receptor; PMID 29100073
NRXN3 (Neurexin-3): listed by CellPhoneDB v5; Signaling by Leucine-Rich Repeat Transmembrane Neuronal Protein; ligand-receptor; PMID 29100073